Organism: Homo sapiens

Regulation collected from pathway and interaction resources:
HIF1A (Hypoxia-inducible factor 1-alpha) regulates transcription of [this gene product] [HTRIdb; PMID 19828020]

Intercellular roles and location: extracellular, intracellular, secreted

Target: MAN2B2
Identifier: Q9Y2E5
Protein name: Epididymis-specific alpha-mannosidase